Organism: Escherichia coli K-12
Assembly: Homodimer

Components:
- pyridoxal 5'-phosphate(2-) (CHEBI:597326), 2 copies
- sufS (Cysteine desulfurase, UniProt P77444), 2 copies

EC: 4.4.1.16, 2.8.1.7
Rhea reactions: RHEA:43892, RHEA:11632
PDB structures: 6UY5, 1jf9, 6O13, 6O12, 6O11
Evidence: physical interaction evidence used in manual assertion (ECO:0000353)
References: PMID 12941942, PMID 32133993, PMID 31248989

Complex: sufS cysteine desulfurase complex
Complex Portal accession: CPX-2124
Also called: SufS L-cysteine desulfurase complex

An L-cysteine desulfurase which cleaves the C-S bond in cysteine to yield alanine and persulfide, an enzyme-bound S-sulfanylcysteine species. The desulfurase activity is coupled via a ping-pong mechanism to a second transpersulfuration step where the persulfide species is transferred from the active-site cysteine residue to acceptor sufE homodimer (CPX-2125). sufS is activated and required under specific conditions such as oxidative stress and iron limitation. It plays a role in iron-sulfur cluster formation on SufBCD (CPX-2123). sufS is part of the sufABCDSE operon and its cysteine desulfurization activity is enhanced by the SufE dimer and SufBCD complex. In vitro it also acts as a potent selenocysteine lyase, that mobilizes selenium from L-selenocysteine. Selenocysteine lyase activity is however unsure in vivo.

Properties: An active-site beta-hairpin appears to function as a beta-latch regulating access for the transpersulfurase to the SufS active site.

Gene Ontology: L-cysteine binding (GO:1902485); sulfur incorporation into metallo-sulfur cluster (GO:0031162); selenocysteine lyase activity (GO:0009000); selenocysteine catabolic process (GO:0016261); L-cysteine desulfurase complex (GO:1990221); cysteine desulfurase activity (GO:0031071); L-cysteine catabolic process (GO:0019448)